abexinostat
Rattus norvegicus, Comparative Toxicogenomics Database, MeSH C512352

Abexinostat results in increased activity of protein:
- Cyp1a1 (PMID 39580082)
